ZBTB39: pathway-derived functional interactions
Reactome functional interaction network. Organism: Homo sapiens.

ZBTB39 is acted on by [expression control] CTCF.